OptFlux repository model iTO977: Starch and Sucrose Metabolism
Organism: Saccharomyces cerevisiae S288C
1 reaction and 1 gene.

1. Exo-1,3-beta-glucan glucohydrase
   1,3-beta-D-Glucan => D-Glucose  (extracellular)
   Genes: DSE4 [YNR067C]